Nitric oxide signalling by selective B2-adrenoceptor stimulation prevents ACh-induced inhibition of B2-stimulated Ca2+ current in cat atrial myocytes
Nitric oxide signalling by selective β2-adrenoceptor stimulation prevents ACh-induced inhibition of β2-stimulated Ca2+ current in cat atrial myocytes. Elena N Dedkova, et al. J Physiol. 2002 Aug 1;542(Pt 3):711-723. PMC2290448, Figure 9

ISO stimulates both β1-ARs and β2-ARs via Gs-adenylate cyclase (AC)/cAMP signalling to increase ICa,l. In addition, ISO or ZIN act via β2-ARs and Gi-/PI-3K/Akt signalling to activate endothelial nitric oxide synthase (eNOS) and NO release (). NO acts via guanylate cyclase (GC)/cGMP-inhibition of phosphodiesterase (PDE) III to raise endogenous cAMP and stimulate ICa,l. ACh acts via muscarinic receptors coupled to Gi-protein to inhibit AC activated by β1-AR/Gs-signalling. However, ACh is unable to effectively inhibit β2-AR/Gi-NO signalling. In addition, NO released by β2-AR stimulation acts locally via S-nitrosylation to decrease β2-AR/Gs-/AC signalling. As a result, β2-AR signalling is due primarily to Gi-NO signalling, which is not effectively inhibited by ACh. Not shown in this diagram is the effect of FEN. Although FEN acts via β2-ARs, it preferentially stimulates only the Gs-/AC signalling pathway and therefore does not release NO. As a result, β2-AR/Gs-/AC signalling is not depressed and therefore ACh-induced inhibition of ICa,l stimulated by FEN is prominent, similar to that obtained with stimulation of ICa,l via β1-ARs.
